Organism: Lactobacillus helveticus (strain DPC 4571)

Sub-pathway: D-alanine from L-alanine
Step 1 of 1: Alanine racemase, gene alr (lhv_0285), UniProt A8YXI3, EC 5.1.1.1
  L-alanine = D-alanine [RHEA:20249]
  Cofactors: pyridoxal 5'-phosphate
  Function: Catalyzes the interconversion of L-alanine and D-alanine. May also act on other amino acids.
  Evidence for the pathway: by sequence model

Pathway: D-alanine biosynthesis (amino-acid biosynthesis) in Lactobacillus helveticus (strain DPC 4571).
